(N-Acetyl-beta-D-glucosaminyl-1,2)-alpha-D-mannosyl-1,3-(beta-N-acetyl-D-glucosaminyl-1,2-alpha-D-mannosyl-1,6)-beta-D-mannosyl-R
KEGG compound C04940

[Properties]
Formula: C34H57N2O26R

[Cross-references]
PubChem: 7482
ChEBI: 289
